Curated chemical-gene interactions, Comparative Toxicogenomics Database
Organism: Fundulus heteroclitus

The compound results in increased expression of mRNA:
- CYP1A, CYP1B1, CYP1C1 (PMID 20471113)
- GNMT (PMID 19892394)

The compound results in increased expression of protein:
- CYP1A (PMID 19758578)
- CYP1A1 (PMID 11749126)

The compound results in increased activity of protein:
- CYP1A (PMID 15579409)

The compound results in decreased activity of protein:
- GNMT (PMID 20185185)

Interactions in context:
- alpha-naphthoflavone inhibits the reaction [the compound results in increased activity of CYP1A protein] (PMID 15579409)
- fluoranthene inhibits the reaction [the compound results in increased activity of CYP1A protein] (PMID 19269699)

Effects on cell and tissue processes:
- the compound results in decreased embryo development ending in birth or egg hatching, in Embryo, Nonmammalian (PMID 24747980)
- the compound results in decreased hatching, in Embryo, Nonmammalian (PMID 24747980)

Compound: Benzo(a)pyrene (MeSH D001564)
